# protease PfpI (pfpI, PA0355)

Organism: Pseudomonas aeruginosa PAO1
Location: Cytoplasmic
General function: cellular protein metabolic process, bacterial-type flagellum-dependent swarming motility, cellular response to antibiotic, single-species biofilm formation, single-species biofilm formation on inanimate substrate
Specific function: hydrolase activity, acting on glycosyl bonds

## Reactions
a protein + H2O => n a peptide
a protein + H2O => a peptide
an oligopeptide + H2O => a peptide

## Gene Ontology
Function: hydrolase activity, acting on glycosyl bonds
Process: cellular protein metabolic process; bacterial-type flagellum-dependent swarming motility; cellular response to antibiotic; single-species biofilm formation; single-species biofilm formation on inanimate substrate